Organism: Homo sapiens
EC: 2.7.11.1
General function: Involved in small GTPase regulator activity
Specific function: May play a role in the response to environmental stress. Appears to act upstream of the JUN N-terminal pathway
Domains: Pkinase (PF00069), CNH (PF00780)

Associated metabolites
Magnesium; Adenosine triphosphate; ADP

Gene Ontology
Function: small gtpase regulator activity; gtpase regulator activity; nucleoside-triphosphatase regulator activity; protein serine/threonine kinase activity; enzyme regulator activity; protein kinase activity; atp binding; adenyl ribonucleotide binding; adenyl nucleotide binding; purine nucleoside binding; nucleoside binding; kinase activity; transferase activity, transferring phosphorus-containing groups; transferase activity; binding; catalytic activity
Process: metabolic process; cellular metabolic process; phosphorus metabolic process; phosphate metabolic process; phosphorylation; protein amino acid phosphorylation

References
PMID 15489334, PMID 19369195, PMID 17344846, PMID 9275185

Protein: Mitogen-activated protein kinase kinase kinase kinase 3 (gene MAP4K3, UniProt Q8IVH8, HMDBP01141, locus 2p22.1); also called GLK, Germinal center kinase-related protein kinase, MAPK/ERK kinase kinase kinase 3, MEK kinase kinase 3, MEKKK 3